Ligand: plasminogen activator, urokinase (PLAU)
Organism: Homo sapiens

Receptors in cell-cell communication lists:
PLAUR (Urokinase plasminogen activator surface receptor): listed by Kirouac 2010